MNXR110731: R07019

Reaction: 1,4-naphthoquinone = naphthalene-1,4-diol
Not balanced or not checked.
Compounds:
- 1,4-naphthoquinone (MNXM1363365; chebi:27418), C10H6O2, charge 0, SMILES O=C1C=CC(=O)C2=CC=CC=C12
- naphthalene-1,4-diol (MNXM6355; chebi:34063), C10H8O2, charge 0, SMILES OC1=CC=C(O)C2=CC=CC=C12

The same reaction in each source database:
- KEGG R07019: 1,4-Dihydroxynaphthalene <=> 1,4-Naphthoquinone
- ModelSEED rxn04826 (R07019): Naphthalene-1,4-diol = 2 H+ + 1,4-Naphthoquinone
- VMH HMR_7010: 1,4-Dihydroxynaphthalene => 2 h + 1,4-Naphthoquinone
